hsa-miR-31-5p
Type: microRNA
Organism: Homo sapiens
Identifier: URS00005416E3_9606

Targets:
hsa-miR-31-5p (microRNA) represses the expression of GNA13 by post transcriptional regulation. PMID 25889182
hsa-miR-31-5p (microRNA) represses the expression of RASA1 by post transcriptional regulation. PMID 29605672
hsa-miR-31-5p (microRNA) represses the expression of SPRED1 by post transcriptional regulation. PMID 29605672
hsa-miR-31-5p (microRNA) represses the expression of SPRED2 by post transcriptional regulation. PMID 29605672
hsa-miR-31-5p (microRNA) represses the expression of SPRY4 by post transcriptional regulation. PMID 29605672